Relations of Homo sapiens DDX43 in Comparative Toxicogenomics Database, through Pathway Commons

DDX43 is affected by 5-aza-2'-deoxycytidine [PMID 17145863]; Arsenic [PMID 25304211]; aristolochic acid A [PMID 33212167]; benzo[a]pyrene [PMID 27901495]; bisphenol F [PMID 31601247, 33476716]; fulvestrant [PMID 31601247]; methylmercury chloride [PMID 28001369]; progesterone [PMID 21540246]; ribonucleotide; tert-butyl hydroperoxide [PMID 15336504]; valproic acid [PMID 28001369, 29154799].